Caption: The regulatory network of miRNA target genes is involved in the response of plants to Cd stress. The blue area indicates the pathway by which miRNA participates in metal chelation. The green region represents the process by which miRNA participates in metal transport. The orange area indicates that miRNA participates in the regulation of related plant hormone signaling pathways, including auxin, jasmonic acid, and cytokinin.
Paper: microRNAs: Key Players in Plant Response to Metal Toxicity. Ying Yang, et al. Int J Mol Sci. 2022 Aug;23(15):8642. PMC9369385, F3
Pathway figure: microRNAs: Key Players in Plant Response to Metal Toxicity
